Equation: 2-hydroxy-5-methyl-1-naphthoate + 2 reduced [2Fe-2S]-[ferredoxin] + O2 + 2 H(+) = 2,7-dihydroxy-5-methyl-1-naphthoate + 2 oxidized [2Fe-2S]-[ferredoxin] + H2O
Left side:
- 2-hydroxy-5-methyl-1-naphthoate: CHEBI:82757; formula C12H9O3, charge -1; SMILES Cc1cccc2c(C(=O)[O-])c(O)ccc12
- O2 [dioxygen]: CHEBI:15379; formula O2, charge 0; SMILES O=O
- 2 x reduced [2Fe-2S]-[ferredoxin]: GENERIC:10001; reactive part [2Fe-2S](1+) (CHEBI:33738)
- 2 x H(+) [hydron]: CHEBI:15378; formula H, charge 1; SMILES [H+]
Right side:
- 2,7-dihydroxy-5-methyl-1-naphthoate: CHEBI:78281; formula C12H9O4, charge -1; SMILES Cc1cc(O)cc2c(C(=O)[O-])c(O)ccc12
- H2O [water]: CHEBI:15377; formula H2O, charge 0; SMILES O
- 2 x oxidized [2Fe-2S]-[ferredoxin]: GENERIC:10000; reactive part [2Fe-2S](2+) (CHEBI:33737)
Reaction SMILES (left to right): CC1=C2C=CC(O)=C(C(=O)[O-])C2=CC=C1.S1[Fe]S[Fe+]1.S1[Fe]S[Fe+]1.O=O.[H+].[H+]>>CC1=C2C=CC(O)=C(C(=O)[O-])C2=CC(O)=C1.S1[Fe+]S[Fe+]1.S1[Fe+]S[Fe+]1.[H]O[H]
Status: approved, chemically balanced.

Enzymes curated in Swiss-Prot (1 proteins, 1 organisms):
- Streptomyces carzinostaticus: ncsB3 (Q84HB6; experimental; PMID:20735485)

Literature: PMID:20735485

Enzyme classification: EC 1.14.15.31, 2-hydroxy-5-methyl-1-naphthoate 7-hydroxylase
Cross-references: MetaCyc RXN-15676; KEGG R10796
Rhea entry RHEA:42828.
